ModelSEED biochemistry: EC 1.2.1 (part 5 of 7)

758 reactions.

aldehyde dehydrogenase [NAD(P)+] (rxn36601): NADPH + 11Z, 13Z-eicosadienoate => H2O + NADP + 4 H+ + levopimaradienal. EC 1.2.1.5; MetaCyc ALDEHYDE-DEHYDROGENASE-NADORNOP+-RXN; also called ALDH; aldehyde:NAD(P)+ oxidoreductase; not balanced as written (CI:-6)
aldehyde dehydrogenase [NAD(P)+] (rxn36602): NADH + 11Z, 13Z-eicosadienoate => H2O + NAD + 4 H+ + levopimaradienal. EC 1.2.1.5; MetaCyc ALDEHYDE-DEHYDROGENASE-NADORNOP+-RXN; also called ALDH; aldehyde:NAD(P)+ oxidoreductase; not balanced as written (CI:-6)
aldehyde dehydrogenase [NAD(P)+] (rxn36603): NADPH + 11E, 13E-eicosadienoate => H2O + NADP + 4 H+ + levopimaradienal. EC 1.2.1.5; MetaCyc ALDEHYDE-DEHYDROGENASE-NADORNOP+-RXN; also called ALDH; aldehyde:NAD(P)+ oxidoreductase; not balanced as written (CI:-6)
aldehyde dehydrogenase [NAD(P)+] (rxn36604): NADH + 11E, 13E-eicosadienoate => H2O + NAD + 4 H+ + levopimaradienal. EC 1.2.1.5; MetaCyc ALDEHYDE-DEHYDROGENASE-NADORNOP+-RXN; also called ALDH; aldehyde:NAD(P)+ oxidoreductase; not balanced as written (CI:-6)
aldehyde dehydrogenase [NAD(P)+] (rxn36605): NADPH + (11Z,13E)-eicosadienoate => H2O + NADP + 4 H+ + levopimaradienal. EC 1.2.1.5; MetaCyc ALDEHYDE-DEHYDROGENASE-NADORNOP+-RXN; also called ALDH; aldehyde:NAD(P)+ oxidoreductase; not balanced as written (CI:-6)
aldehyde dehydrogenase [NAD(P)+] (rxn36606): NADH + (11Z,13E)-eicosadienoate => H2O + NAD + 4 H+ + levopimaradienal. EC 1.2.1.5; MetaCyc ALDEHYDE-DEHYDROGENASE-NADORNOP+-RXN; also called ALDH; aldehyde:NAD(P)+ oxidoreductase; not balanced as written (CI:-6)
aldehyde dehydrogenase [NAD(P)+] (rxn36607): NADPH + (11E,13Z)-eicosadienoate => H2O + NADP + 4 H+ + levopimaradienal. EC 1.2.1.5; MetaCyc ALDEHYDE-DEHYDROGENASE-NADORNOP+-RXN; also called ALDH; aldehyde:NAD(P)+ oxidoreductase; not balanced as written (CI:-6)
aldehyde dehydrogenase [NAD(P)+] (rxn36608): NADH + (11E,13Z)-eicosadienoate => H2O + NAD + 4 H+ + levopimaradienal. EC 1.2.1.5; MetaCyc ALDEHYDE-DEHYDROGENASE-NADORNOP+-RXN; also called ALDH; aldehyde:NAD(P)+ oxidoreductase; not balanced as written (CI:-6)
aldehyde dehydrogenase [NAD(P)+] (rxn36609): NADPH + 11Z, 13Z-eicosadienoate => H2O + NADP + 4 H+ + neoabietadienal. EC 1.2.1.5; MetaCyc ALDEHYDE-DEHYDROGENASE-NADORNOP+-RXN; also called ALDH; aldehyde:NAD(P)+ oxidoreductase; not balanced as written (CI:-6)
aldehyde dehydrogenase [NAD(P)+] (rxn36610): NADH + 11Z, 13Z-eicosadienoate => H2O + NAD + 4 H+ + neoabietadienal. EC 1.2.1.5; MetaCyc ALDEHYDE-DEHYDROGENASE-NADORNOP+-RXN; also called ALDH; aldehyde:NAD(P)+ oxidoreductase; not balanced as written (CI:-6)
aldehyde dehydrogenase [NAD(P)+] (rxn36611): NADPH + 11E, 13E-eicosadienoate => H2O + NADP + 4 H+ + neoabietadienal. EC 1.2.1.5; MetaCyc ALDEHYDE-DEHYDROGENASE-NADORNOP+-RXN; also called ALDH; aldehyde:NAD(P)+ oxidoreductase; not balanced as written (CI:-6)
aldehyde dehydrogenase [NAD(P)+] (rxn36612): NADH + 11E, 13E-eicosadienoate => H2O + NAD + 4 H+ + neoabietadienal. EC 1.2.1.5; MetaCyc ALDEHYDE-DEHYDROGENASE-NADORNOP+-RXN; also called ALDH; aldehyde:NAD(P)+ oxidoreductase; not balanced as written (CI:-6)
aldehyde dehydrogenase [NAD(P)+] (rxn36613): NADPH + (11Z,13E)-eicosadienoate => H2O + NADP + 4 H+ + neoabietadienal. EC 1.2.1.5; MetaCyc ALDEHYDE-DEHYDROGENASE-NADORNOP+-RXN; also called ALDH; aldehyde:NAD(P)+ oxidoreductase; not balanced as written (CI:-6)
aldehyde dehydrogenase [NAD(P)+] (rxn36614): NADH + (11Z,13E)-eicosadienoate => H2O + NAD + 4 H+ + neoabietadienal. EC 1.2.1.5; MetaCyc ALDEHYDE-DEHYDROGENASE-NADORNOP+-RXN; also called ALDH; aldehyde:NAD(P)+ oxidoreductase; not balanced as written (CI:-6)
aldehyde dehydrogenase [NAD(P)+] (rxn36615): NADPH + (11E,13Z)-eicosadienoate => H2O + NADP + 4 H+ + neoabietadienal. EC 1.2.1.5; MetaCyc ALDEHYDE-DEHYDROGENASE-NADORNOP+-RXN; also called ALDH; aldehyde:NAD(P)+ oxidoreductase; not balanced as written (CI:-6)
aldehyde dehydrogenase [NAD(P)+] (rxn36616): NADH + (11E,13Z)-eicosadienoate => H2O + NAD + 4 H+ + neoabietadienal. EC 1.2.1.5; MetaCyc ALDEHYDE-DEHYDROGENASE-NADORNOP+-RXN; also called ALDH; aldehyde:NAD(P)+ oxidoreductase; not balanced as written (CI:-6)
aldehyde dehydrogenase [NAD(P)+] (rxn36617): NADPH + 11Z, 13Z-eicosadienoate => H2O + NADP + 4 H+ + Palustradienal. EC 1.2.1.5; MetaCyc ALDEHYDE-DEHYDROGENASE-NADORNOP+-RXN; also called ALDH; aldehyde:NAD(P)+ oxidoreductase; not balanced as written (CI:-6)
aldehyde dehydrogenase [NAD(P)+] (rxn36618): NADH + 11Z, 13Z-eicosadienoate => H2O + NAD + 4 H+ + Palustradienal. EC 1.2.1.5; MetaCyc ALDEHYDE-DEHYDROGENASE-NADORNOP+-RXN; also called ALDH; aldehyde:NAD(P)+ oxidoreductase; not balanced as written (CI:-6)
aldehyde dehydrogenase [NAD(P)+] (rxn36619): NADPH + 11E, 13E-eicosadienoate => H2O + NADP + 4 H+ + Palustradienal. EC 1.2.1.5; MetaCyc ALDEHYDE-DEHYDROGENASE-NADORNOP+-RXN; also called ALDH; aldehyde:NAD(P)+ oxidoreductase; not balanced as written (CI:-6)
aldehyde dehydrogenase [NAD(P)+] (rxn36620): NADH + 11E, 13E-eicosadienoate => H2O + NAD + 4 H+ + Palustradienal. EC 1.2.1.5; MetaCyc ALDEHYDE-DEHYDROGENASE-NADORNOP+-RXN; also called ALDH; aldehyde:NAD(P)+ oxidoreductase; not balanced as written (CI:-6)
aldehyde dehydrogenase [NAD(P)+] (rxn36621): NADPH + (11Z,13E)-eicosadienoate => H2O + NADP + 4 H+ + Palustradienal. EC 1.2.1.5; MetaCyc ALDEHYDE-DEHYDROGENASE-NADORNOP+-RXN; also called ALDH; aldehyde:NAD(P)+ oxidoreductase; not balanced as written (CI:-6)
aldehyde dehydrogenase [NAD(P)+] (rxn36622): NADH + (11Z,13E)-eicosadienoate => H2O + NAD + 4 H+ + Palustradienal. EC 1.2.1.5; MetaCyc ALDEHYDE-DEHYDROGENASE-NADORNOP+-RXN; also called ALDH; aldehyde:NAD(P)+ oxidoreductase; not balanced as written (CI:-6)
aldehyde dehydrogenase [NAD(P)+] (rxn36623): NADPH + (11E,13Z)-eicosadienoate => H2O + NADP + 4 H+ + Palustradienal. EC 1.2.1.5; MetaCyc ALDEHYDE-DEHYDROGENASE-NADORNOP+-RXN; also called ALDH; aldehyde:NAD(P)+ oxidoreductase; not balanced as written (CI:-6)
aldehyde dehydrogenase [NAD(P)+] (rxn36624): NADH + (11E,13Z)-eicosadienoate => H2O + NAD + 4 H+ + Palustradienal. EC 1.2.1.5; MetaCyc ALDEHYDE-DEHYDROGENASE-NADORNOP+-RXN; also called ALDH; aldehyde:NAD(P)+ oxidoreductase; not balanced as written (CI:-6)
aldehyde dehydrogenase [NAD(P)+] (rxn36625): NADPH + 11Z, 13Z-eicosadienoate => H2O + NADP + 6 H+ + dehydroabietadienal. EC 1.2.1.5; MetaCyc ALDEHYDE-DEHYDROGENASE-NADORNOP+-RXN; also called ALDH; aldehyde:NAD(P)+ oxidoreductase; not balanced as written (CI:-8)
aldehyde dehydrogenase [NAD(P)+] (rxn36626): NADH + 11Z, 13Z-eicosadienoate => H2O + NAD + 6 H+ + dehydroabietadienal. EC 1.2.1.5; MetaCyc ALDEHYDE-DEHYDROGENASE-NADORNOP+-RXN; also called ALDH; aldehyde:NAD(P)+ oxidoreductase; not balanced as written (CI:-8)
aldehyde dehydrogenase [NAD(P)+] (rxn36627): NADPH + 11E, 13E-eicosadienoate => H2O + NADP + 6 H+ + dehydroabietadienal. EC 1.2.1.5; MetaCyc ALDEHYDE-DEHYDROGENASE-NADORNOP+-RXN; also called ALDH; aldehyde:NAD(P)+ oxidoreductase; not balanced as written (CI:-8)
aldehyde dehydrogenase [NAD(P)+] (rxn36628): NADH + 11E, 13E-eicosadienoate => H2O + NAD + 6 H+ + dehydroabietadienal. EC 1.2.1.5; MetaCyc ALDEHYDE-DEHYDROGENASE-NADORNOP+-RXN; also called ALDH; aldehyde:NAD(P)+ oxidoreductase; not balanced as written (CI:-8)
aldehyde dehydrogenase [NAD(P)+] (rxn36629): NADPH + (11Z,13E)-eicosadienoate => H2O + NADP + 6 H+ + dehydroabietadienal. EC 1.2.1.5; MetaCyc ALDEHYDE-DEHYDROGENASE-NADORNOP+-RXN; also called ALDH; aldehyde:NAD(P)+ oxidoreductase; not balanced as written (CI:-8)
aldehyde dehydrogenase [NAD(P)+] (rxn36630): NADH + (11Z,13E)-eicosadienoate => H2O + NAD + 6 H+ + dehydroabietadienal. EC 1.2.1.5; MetaCyc ALDEHYDE-DEHYDROGENASE-NADORNOP+-RXN; also called ALDH; aldehyde:NAD(P)+ oxidoreductase; not balanced as written (CI:-8)
aldehyde dehydrogenase [NAD(P)+] (rxn36631): NADPH + (11E,13Z)-eicosadienoate => H2O + NADP + 6 H+ + dehydroabietadienal. EC 1.2.1.5; MetaCyc ALDEHYDE-DEHYDROGENASE-NADORNOP+-RXN; also called ALDH; aldehyde:NAD(P)+ oxidoreductase; not balanced as written (CI:-8)
aldehyde dehydrogenase [NAD(P)+] (rxn36632): NADH + (11E,13Z)-eicosadienoate => H2O + NAD + 6 H+ + dehydroabietadienal. EC 1.2.1.5; MetaCyc ALDEHYDE-DEHYDROGENASE-NADORNOP+-RXN; also called ALDH; aldehyde:NAD(P)+ oxidoreductase; not balanced as written (CI:-8)
aldehyde dehydrogenase [NAD(P)+] (rxn36633): NADPH + 11Z, 13Z-eicosadienoate => H2O + NADP + 4 H+ + Isopimaradienal. EC 1.2.1.5; MetaCyc ALDEHYDE-DEHYDROGENASE-NADORNOP+-RXN; also called ALDH; aldehyde:NAD(P)+ oxidoreductase; not balanced as written (CI:-6)
aldehyde dehydrogenase [NAD(P)+] (rxn36634): NADH + 11Z, 13Z-eicosadienoate => H2O + NAD + 4 H+ + Isopimaradienal. EC 1.2.1.5; MetaCyc ALDEHYDE-DEHYDROGENASE-NADORNOP+-RXN; also called ALDH; aldehyde:NAD(P)+ oxidoreductase; not balanced as written (CI:-6)
aldehyde dehydrogenase [NAD(P)+] (rxn36635): NADPH + 11E, 13E-eicosadienoate => H2O + NADP + 4 H+ + Isopimaradienal. EC 1.2.1.5; MetaCyc ALDEHYDE-DEHYDROGENASE-NADORNOP+-RXN; also called ALDH; aldehyde:NAD(P)+ oxidoreductase; not balanced as written (CI:-6)
aldehyde dehydrogenase [NAD(P)+] (rxn36636): NADH + 11E, 13E-eicosadienoate => H2O + NAD + 4 H+ + Isopimaradienal. EC 1.2.1.5; MetaCyc ALDEHYDE-DEHYDROGENASE-NADORNOP+-RXN; also called ALDH; aldehyde:NAD(P)+ oxidoreductase; not balanced as written (CI:-6)
aldehyde dehydrogenase [NAD(P)+] (rxn36637): NADPH + (11Z,13E)-eicosadienoate => H2O + NADP + 4 H+ + Isopimaradienal. EC 1.2.1.5; MetaCyc ALDEHYDE-DEHYDROGENASE-NADORNOP+-RXN; also called ALDH; aldehyde:NAD(P)+ oxidoreductase; not balanced as written (CI:-6)
aldehyde dehydrogenase [NAD(P)+] (rxn36638): NADH + (11Z,13E)-eicosadienoate => H2O + NAD + 4 H+ + Isopimaradienal. EC 1.2.1.5; MetaCyc ALDEHYDE-DEHYDROGENASE-NADORNOP+-RXN; also called ALDH; aldehyde:NAD(P)+ oxidoreductase; not balanced as written (CI:-6)
aldehyde dehydrogenase [NAD(P)+] (rxn36639): NADPH + (11E,13Z)-eicosadienoate => H2O + NADP + 4 H+ + Isopimaradienal. EC 1.2.1.5; MetaCyc ALDEHYDE-DEHYDROGENASE-NADORNOP+-RXN; also called ALDH; aldehyde:NAD(P)+ oxidoreductase; not balanced as written (CI:-6)
aldehyde dehydrogenase [NAD(P)+] (rxn36640): NADH + (11E,13Z)-eicosadienoate => H2O + NAD + 4 H+ + Isopimaradienal. EC 1.2.1.5; MetaCyc ALDEHYDE-DEHYDROGENASE-NADORNOP+-RXN; also called ALDH; aldehyde:NAD(P)+ oxidoreductase; not balanced as written (CI:-6)
aldehyde dehydrogenase [NAD(P)+] (rxn36641): H2O + NADP + pentanal => NADPH + 2 H+ + Valerate. EC 1.2.1.5; dG'0 -8.6 +/- 0.4 kcal/mol (eQuilibrator); MetaCyc ALDEHYDE-DEHYDROGENASE-NADORNOP+-RXN; also called ALDH; aldehyde:NAD(P)+ oxidoreductase
aldehyde dehydrogenase [NAD(P)+] (rxn36642): H2O + NADP + 3 H+ + 8-Oxogeranial <=> NADPH + methyl 8-formyloctanoate. EC 1.2.1.5; MetaCyc ALDEHYDE-DEHYDROGENASE-NADORNOP+-RXN; also called ALDH; aldehyde:NAD(P)+ oxidoreductase; not balanced as written (CI:-4)
aldehyde dehydrogenase [NAD(P)+] (rxn36643): H2O + NAD + 3 H+ + 8-Oxogeranial <=> NADH + methyl 8-formyloctanoate. EC 1.2.1.5; MetaCyc ALDEHYDE-DEHYDROGENASE-NADORNOP+-RXN; also called ALDH; aldehyde:NAD(P)+ oxidoreductase; not balanced as written (CI:-4)
aldehyde dehydrogenase [NAD(P)+] (rxn36644): H2O + NADP + L-Lactaldehyde => NADPH + 2 H+ + D-Lactate. EC 1.2.1.5; dG'0 -9.8 +/- 0.8 kcal/mol (eQuilibrator); MetaCyc ALDEHYDE-DEHYDROGENASE-NADORNOP+-RXN; also called ALDH; aldehyde:NAD(P)+ oxidoreductase
aldehyde dehydrogenase [NAD(P)+] (rxn36645): H2O + NAD + L-Lactaldehyde => NADH + 2 H+ + D-Lactate. EC 1.2.1.5; dG'0 -9.8 +/- 0.8 kcal/mol (eQuilibrator); MetaCyc ALDEHYDE-DEHYDROGENASE-NADORNOP+-RXN; also called ALDH; aldehyde:NAD(P)+ oxidoreductase
aldehyde dehydrogenase [NAD(P)+] (rxn36646): H2O + NADP + 2-Oxopropanal <=> NADPH + D-Lactate. EC 1.2.1.5; MetaCyc ALDEHYDE-DEHYDROGENASE-NADORNOP+-RXN; also called ALDH; aldehyde:NAD(P)+ oxidoreductase; not balanced as written (CI:-2)
aldehyde dehydrogenase [NAD(P)+] (rxn36648): H2O + NADP + hexanal => NADPH + 2 H+ + Hexanoate. EC 1.2.1.5; dG'0 -8.6 +/- 0.4 kcal/mol (eQuilibrator); MetaCyc ALDEHYDE-DEHYDROGENASE-NADORNOP+-RXN; Rhea 59908, 59909, 59910, 59911; also called ALDH; aldehyde:NAD(P)+ oxidoreductase
aldehyde dehydrogenase [NAD(P)+] (rxn36649): H2O + NADP + Leaf aldehyde => NADPH + Hexanoate. EC 1.2.1.5; dG'0 -10.6 +/- 0.5 kcal/mol (eQuilibrator); MetaCyc ALDEHYDE-DEHYDROGENASE-NADORNOP+-RXN; also called ALDH; aldehyde:NAD(P)+ oxidoreductase; not balanced as written (CI:-2)
aldehyde dehydrogenase [NAD(P)+] (rxn36650): H2O + NAD + Leaf aldehyde => NADH + Hexanoate. EC 1.2.1.5; dG'0 -10.6 +/- 0.5 kcal/mol (eQuilibrator); MetaCyc ALDEHYDE-DEHYDROGENASE-NADORNOP+-RXN; also called ALDH; aldehyde:NAD(P)+ oxidoreductase; not balanced as written (CI:-2)
aldehyde dehydrogenase [NAD(P)+] (rxn36651): H2O + NADP + 2-Oxopropanal <=> NADPH + L-Lactate. EC 1.2.1.5; dG'0 -1.6 +/- 0.6 kcal/mol (eQuilibrator); MetaCyc ALDEHYDE-DEHYDROGENASE-NADORNOP+-RXN; also called ALDH; aldehyde:NAD(P)+ oxidoreductase; not balanced as written (CI:-2)
aldehyde dehydrogenase [NAD(P)+] (rxn36653): H2O + NADP + L-Lactaldehyde => NADPH + Pyruvate + 4 H+. EC 1.2.1.5; MetaCyc ALDEHYDE-DEHYDROGENASE-NADORNOP+-RXN; also called ALDH; aldehyde:NAD(P)+ oxidoreductase; not balanced as written (CI:2)
aldehyde dehydrogenase [NAD(P)+] (rxn36654): H2O + NAD + L-Lactaldehyde => NADH + Pyruvate + 4 H+. EC 1.2.1.5; MetaCyc ALDEHYDE-DEHYDROGENASE-NADORNOP+-RXN; also called ALDH; aldehyde:NAD(P)+ oxidoreductase; not balanced as written (CI:2)
RXN-6002.c.metaexp.NADP_NADPH (rxn37261): H2O + NADP + D,L-malic semialdehyde => NADPH + 2 H+ + L-Malate. EC 1.2.1.5; dG'0 -8.0 +/- 0.5 kcal/mol (eQuilibrator); MetaCyc RXN-6002
RXN-6002.c.metaexp.NAD_NADH (rxn37262): H2O + NAD + D,L-malic semialdehyde => NADH + 2 H+ + L-Malate. EC 1.2.1.5; dG'0 -8.0 +/- 0.5 kcal/mol (eQuilibrator); MetaCyc RXN-6002
aldehyde dehydrogenase [NAD(P)] (rxn38035): H2O + NADP + Heptanal => NADPH + 10 H+ + Benzoate. EC 1.2.1.5; not balanced as written (CI:8)
aldehyde dehydrogenase [NAD(P)] (rxn38036): H2O + NAD + Heptanal => NADH + 10 H+ + Benzoate. EC 1.2.1.5; not balanced as written (CI:8)
aldehyde dehydrogenase [NAD(P)] (rxn38037): H2O + NADP + Geranial => NADPH + 2 H+ + Geranic acid. EC 1.2.1.5; dG'0 -8.6 +/- 0.4 kcal/mol (eQuilibrator)
4-Hydroxybenzaldehyde:NADP+ oxidoreductase (rxn00958): H2O + NADP + p-Hydroxybenzaldehyde => NADPH + 2 H+ + 4-Hydroxybenzoate. EC 1.2.1.7; dG'0 -8.4 +/- 0.4 kcal/mol (eQuilibrator); KEGG R01294; MetaCyc HYDROXYBENZALDEHYDE-OXIDATION-NADP-RXN, RXN-13394; Rhea 47936, 47937, 47938, 47939; also called NADP-linked benzaldehyde dehydrogenase; benzaldehyde dehydrogenase (NADP); benzaldehyde dehydrogenase (NADP+); benzaldehyde:NADP+ oxidoreductase
benzaldehyde:NADP+ oxidoreductase (rxn01033): H2O + NADP + Benzaldehyde => NADPH + 2 H+ + Benzoate. EC 1.2.1.7; dG'0 -8.2 +/- 0.4 kcal/mol (eQuilibrator); KEGG R01420; MetaCyc BENZALDEHYDE-DEHYDROGENASE-NADP+-RXN; Rhea 21660, 21661, 21662, 21663; also called NADP-linked benzaldehyde dehydrogenase; benzaldehyde dehydrogenase (NADP); benzaldehyde dehydrogenase (NADP+)
3-hydroxybenzaldehyde:NADP+ oxidoreductase (rxn07481): H2O + NADP + 3-Hydroxybenzaldehyde <=> NADPH + 2 H+ + 3-Hydroxybenzoate. EC 1.2.1.7; dG'0 -6.8 +/- 0.6 kcal/mol (eQuilibrator); KEGG R07666; MetaCyc 3-OH-BENZALDEHYDE-DEHYDROG-NADP+-RXN; also called NADP-linked benzaldehyde dehydrogenase; benzaldehyde dehydrogenase (NADP); benzaldehyde dehydrogenase (NADP+); benzaldehyde:NADP+ oxidoreductase
RXN-8583.c (rxn12781): H2O + NAD + m-Tolualdehyde => NADH + 2 H+ + m-toluate. EC 1.2.1.7; dG'0 -8.6 +/- 0.4 kcal/mol (eQuilibrator); MetaCyc RXN-8583; also called Benzaldehyde dehydrogenase
3-hydroxybenzaldehyde:NADP+ oxidoreductase (rxn33114): H2O + NADP + 3-Hydroxybenzaldehyde <=> NADPH + 2 H+ + 3-Hydroxybenzoate. EC 1.2.1.7; dG'0 -6.8 +/- 0.6 kcal/mol (eQuilibrator); KEGG R07666; MetaCyc 3-OH-BENZALDEHYDE-DEHYDROG-NADP+-RXN; also called NADP-linked benzaldehyde dehydrogenase; benzaldehyde dehydrogenase (NADP); benzaldehyde dehydrogenase (NADP+); benzaldehyde:NADP+ oxidoreductase; obsolete duplicate of rxn07481, rxn33116
3-hydroxybenzaldehyde:NADP+ oxidoreductase (rxn33116): H2O + NADP + 3-Hydroxybenzaldehyde <=> NADPH + 2 H+ + 3-Hydroxybenzoate. EC 1.2.1.7; dG'0 -6.8 +/- 0.6 kcal/mol (eQuilibrator); KEGG R07666; MetaCyc 3-OH-BENZALDEHYDE-DEHYDROG-NADP+-RXN; also called NADP-linked benzaldehyde dehydrogenase; benzaldehyde dehydrogenase (NADP); benzaldehyde dehydrogenase (NADP+); benzaldehyde:NADP+ oxidoreductase; obsolete duplicate of rxn07481, rxn33114
p-cumic alcohol:NAD+ oxidoreductase (rxn01867): H2O + NAD + Betaine aldehyde => NADH + 2 H+ + BET. EC 1.2.1.8; dG'0 -8.2 +/- 0.4 kcal/mol (eQuilibrator); KEGG R02565; MetaCyc BADH-RXN; BiGG BADH, BETALDHx; Rhea 15305, 15306, 15307, 15308; also called BetB; Betaine-aldehyde dehydrogenase; betaine aldehyde dehydrogenase; betaine aldehyde oxidase
p-Cumic alcohol:NADP+ oxidoreductase (rxn01868): H2O + NADP + Betaine aldehyde => NADPH + 2 H+ + BET. EC 1.2.1.8; dG'0 -8.2 +/- 0.4 kcal/mol (eQuilibrator); KEGG R02566; BiGG BETALDHy; Rhea 30067, 30068, 30069, 30070; also called betaine-aldehyde dehydrogenase
BADH (rxn19217): H2O + NAD + Betaine aldehyde => NADH + 2 H+ + BET. EC 1.2.1.8; dG'0 -8.2 +/- 0.4 kcal/mol (eQuilibrator); KEGG R02565; MetaCyc BADH-RXN; BiGG BADH, BETALDHx; Rhea 15305, 15306, 15307, 15308; also called BetB; Betaine-aldehyde dehydrogenase; betaine aldehyde dehydrogenase; betaine aldehyde oxidase; obsolete duplicate of rxn01867, rxn19218, rxn19219, rxn27728
BADH (rxn19218): H2O + NAD + Betaine aldehyde => NADH + 2 H+ + BET. EC 1.2.1.8; dG'0 -8.2 +/- 0.4 kcal/mol (eQuilibrator); KEGG R02565; MetaCyc BADH-RXN; BiGG BADH, BETALDHx; Rhea 15305, 15306, 15307, 15308; also called BetB; Betaine-aldehyde dehydrogenase; betaine aldehyde dehydrogenase; betaine aldehyde oxidase; obsolete duplicate of rxn01867, rxn19217, rxn19219, rxn27728
BADH (rxn19219): H2O + NAD + Betaine aldehyde => NADH + 2 H+ + BET. EC 1.2.1.8; dG'0 -8.2 +/- 0.4 kcal/mol (eQuilibrator); KEGG R02565; MetaCyc BADH-RXN; BiGG BADH, BETALDHx; Rhea 15305, 15306, 15307, 15308; also called BetB; Betaine-aldehyde dehydrogenase; betaine aldehyde dehydrogenase; betaine aldehyde oxidase; obsolete duplicate of rxn01867, rxn19217, rxn19218, rxn27728
Betaine-aldehyde dehydrogenase (rxn27728): H2O + NAD + Betaine aldehyde => NADH + 2 H+ + BET. EC 1.2.1.8; dG'0 -8.2 +/- 0.4 kcal/mol (eQuilibrator); KEGG R02565; MetaCyc BADH-RXN; BiGG BADH, BETALDHx; Rhea 15305, 15306, 15307, 15308; also called BetB; betaine aldehyde dehydrogenase; betaine aldehyde oxidase; betaine-aldehyde:NAD+ oxidoreductase; obsolete duplicate of rxn01867, rxn19217, rxn19218, rxn19219
p-Cumic alcohol:NADP+ oxidoreductase (rxn33130): H2O + NADP + Betaine aldehyde => NADPH + 2 H+ + BET. EC 1.2.1.8; dG'0 -8.2 +/- 0.4 kcal/mol (eQuilibrator); KEGG R02566; BiGG BETALDHy; Rhea 30067, 30068, 30069, 30070; also called betaine-aldehyde dehydrogenase; obsolete duplicate of rxn01868, rxn33145
p-Cumic alcohol:NADP+ oxidoreductase (rxn33145): H2O + NADP + Betaine aldehyde => NADPH + 2 H+ + BET. EC 1.2.1.8; dG'0 -8.2 +/- 0.4 kcal/mol (eQuilibrator); KEGG R02566; BiGG BETALDHy; Rhea 30067, 30068, 30069, 30070; also called betaine-aldehyde dehydrogenase; obsolete duplicate of rxn01868, rxn33130
D-glyceraldehyde 3-phosphate:NADP+ oxidoreductase (rxn00779): H2O + NADP + Glyceraldehyde3-phosphate => NADPH + 2 H+ + 3-Phosphoglycerate. EC 1.2.1.9; dG'0 -11.7 +/- 1.5 kcal/mol (dGPredictor); KEGG R01058; MetaCyc 1.2.1.9-RXN; BiGG GAPDy1; Rhea 14669, 14670, 14671, 14672; also called D-glyceraldehyde-3-phosphate:NADP+ oxidoreductase; NADP-glyceraldehyde phosphate dehydrogenase; NADP-glyceraldehyde-3-phosphate dehydrogenase; dehydrogenase, glyceraldehyde phosphate (nicotinamide adenine dinucleotide phosphate)
acetaldehyde:NAD+ oxidoreductase (CoA-acetylating) (rxn00171): NAD + CoA + Acetaldehyde <=> NADH + Acetyl-CoA + H+. EC 1.2.1.10; dG'0 -4.9 +/- 0.6 kcal/mol (openTECR); KEGG R00228; MetaCyc ACETALD-DEHYDROG-RXN; BiGG ACALD, ACALDi; Rhea 23288, 23289, 23290, 23291; also called ADA; Acetaldehyde dehydrogenase (acetylating); DmpF; acetaldehyde dehydrogenase (acetylating)
butanal:NAD+ oxidoreductase (CoA-acylating) (rxn00869): NAD + CoA + Butanal <=> NADH + H+ + Butyryl-CoA. EC 1.2.1.10, 1.2.1.57, 1.2.1.87; dG'0 0.0 +/- 0.8 kcal/mol (eQuilibrator); KEGG R01172; MetaCyc BUTANAL-DEHYDROGENASE-RXN; Rhea 22968, 22969, 22970, 22971; also called butanal dehydrogenase; butanal:NAD(P)+ oxidoreductase (CoA-acylating); butyraldehyde:NAD+ oxidoreductase (CoA-acetylating)
Acetaldehyde dehydrogenase (acetylating) (rxn27656): NAD + CoA + Acetaldehyde <=> NADH + Acetyl-CoA + H+. EC 1.2.1.10; dG'0 -4.9 +/- 0.6 kcal/mol (openTECR); KEGG R00228; MetaCyc ACETALD-DEHYDROG-RXN; BiGG ACALD, ACALDi; Rhea 23288, 23289, 23290, 23291; also called ADA; DmpF; acetaldehyde:NAD+ oxidoreductase (CoA-acetylating); acylating acetaldehyde dehyrogenase; obsolete duplicate of rxn00171, rxn32710, rxn32711
Acetaldehyde dehydrogenase (acetylating) (rxn32710): NAD + CoA + Acetaldehyde <=> NADH + Acetyl-CoA + H+. EC 1.2.1.10; dG'0 -4.9 +/- 0.6 kcal/mol (openTECR); KEGG R00228; MetaCyc ACETALD-DEHYDROG-RXN; BiGG ACALD, ACALDi; Rhea 23288, 23289, 23290, 23291; also called ADA; DmpF; acetaldehyde:NAD+ oxidoreductase (CoA-acetylating); acylating acetaldehyde dehyrogenase; obsolete duplicate of rxn00171, rxn27656, rxn32711
Acetaldehyde dehydrogenase (acetylating) (rxn32711): NAD + CoA + Acetaldehyde <=> NADH + Acetyl-CoA + H+. EC 1.2.1.10; dG'0 -4.9 +/- 0.6 kcal/mol (openTECR); KEGG R00228; MetaCyc ACETALD-DEHYDROG-RXN; BiGG ACALD, ACALDi; Rhea 23288, 23289, 23290, 23291; also called ADA; DmpF; acetaldehyde:NAD+ oxidoreductase (CoA-acetylating); acylating acetaldehyde dehyrogenase; obsolete duplicate of rxn00171, rxn27656, rxn32710
butanal:NAD+ oxidoreductase (CoA-acylating), chloroplast (rxn34627): NAD + CoA + Butanal <=> NADH + H+ + Butyryl-CoA. EC 1.2.1.10, 1.2.1.57, 1.2.1.87; dG'0 0.0 +/- 0.8 kcal/mol (eQuilibrator); KEGG R01172; MetaCyc BUTANAL-DEHYDROGENASE-RXN; Rhea 22968, 22969, 22970, 22971; also called butanal dehydrogenase; butanal:NAD(P)+ oxidoreductase (CoA-acylating); butanal:NAD+ oxidoreductase (CoA-acylating); butyraldehyde:NAD+ oxidoreductase (CoA-acetylating); obsolete duplicate of rxn00869
unnamed reaction (rxn42231): NAD + CoA + isobutanal <=> NADH + H+ + Isobutyryl-CoA. EC 1.2.1.10; dG'0 -1.6 +/- 0.4 kcal/mol (eQuilibrator); MetaCyc RXN-13671; Rhea 46004, 46005, 46006, 46007
L-Aspartate-4-semialdehyde:NADP+ oxidoreductase (phosphorylating) (rxn01643): NADP + Phosphate + L-Aspartate4-semialdehyde <=> NADPH + H+ + 4-Phospho-L-aspartate. EC 1.2.1.11; dG'0 -2.1 +/- 1.0 kcal/mol (openTECR); KEGG R02291; MetaCyc ASPARTATE-SEMIALDEHYDE-DEHYDROGENASE-RXN; BiGG ASAD, ASADi, HOM2; Rhea 24284, 24285, 24286, 24287; also called ASA dehydrogenase; Aspartate-semialdehyde dehydrogenase; L-aspartate-beta-semialdehyde:NADP+ oxidoreductase (phosphorylating); aspartate semialdehyde dehydrogenase
ASPARTATE-SEMIALDEHYDE-DEHYDROGENASE-RXN.d (rxn27723): NADP + Phosphate + L-Aspartate4-semialdehyde <=> NADPH + H+ + 4-Phospho-L-aspartate. EC 1.2.1.11; dG'0 -2.1 +/- 1.0 kcal/mol (openTECR); KEGG R02291; MetaCyc ASPARTATE-SEMIALDEHYDE-DEHYDROGENASE-RXN; BiGG ASAD, ASADi, HOM2; Rhea 24284, 24285, 24286, 24287; also called ASA dehydrogenase; Aspartate-semialdehyde dehydrogenase; L-Aspartate-4-semialdehyde:NADP+ oxidoreductase (phosphorylating); L-aspartate-4-semialdehyde:NADP+ oxidoreductase (phosphorylating); obsolete duplicate of rxn01643, rxn33374
Aspartate-semialdehyde dehydrogenase (rxn33374): NADPH + H+ + 4-Phospho-L-aspartate <=> NADP + Phosphate + L-Aspartate4-semialdehyde. EC 1.2.1.11; dG'0 2.1 +/- 1.0 kcal/mol (openTECR); KEGG R02291; MetaCyc ASPARTATE-SEMIALDEHYDE-DEHYDROGENASE-RXN; BiGG ASAD, ASADi, HOM2; Rhea 24284, 24285, 24286, 24287; also called ASA dehydrogenase; L-Aspartate-4-semialdehyde:NADP+ oxidoreductase (phosphorylating); L-aspartate-4-semialdehyde:NADP+ oxidoreductase (phosphorylating); L-aspartate-beta-semialdehyde:NADP+ oxidoreductase (phosphorylating); obsolete duplicate of rxn01643, rxn27723
Aspartate Semialdehyde Dehydrogenase (rxn33956): NADPH + Aspartyl-4-phosphate <=> NADP + Phosphate + Asparatate Semialdehyde. EC 1.2.1.11; not balanced as written (CPDFORMERROR)
D-glyceraldehyde-3-phosphate:NAD+ oxidoreductase (phosphorylating) (rxn00781): NAD + Phosphate + Glyceraldehyde3-phosphate <=> NADH + H+ + 1,3-Bisphospho-D-glycerate. EC 1.2.1.12, 1.2.1.59; dG'0 0.5 +/- 0.6 kcal/mol (openTECR); KEGG R01061; MetaCyc GAPDHSYNEC-RXN, GAPOXNPHOSPHN-RXN; BiGG GAPD, GAPD_NAD; Rhea 10300, 10301, 10302, 10303; also called 3-phosphoglyceraldehyde dehydrogenase; D-Glyceraldehyde-3-phosphate:NAD+ oxidoreductase(phosphorylating); GAPDH; Glyceraldehyde 3-phosphate dehydrogenase (phosphorylating)
NAD+-dependent glyceraldehyde phosphate dehydrogenase (rxn19762): NAD + Phosphate + Glyceraldehyde3-phosphate <=> NADH + H+ + 1,3-Bisphospho-D-glycerate. EC 1.2.1.12, 1.2.1.59; dG'0 0.5 +/- 0.6 kcal/mol (openTECR); KEGG R01061; MetaCyc GAPDHSYNEC-RXN, GAPOXNPHOSPHN-RXN; BiGG GAPD, GAPD_NAD; Rhea 10300, 10301, 10302, 10303; also called 3-phosphoglyceraldehyde dehydrogenase; D-Glyceraldehyde-3-phosphate:NAD+ oxidoreductase(phosphorylating); D-glyceraldehyde-3-phosphate:NAD+ oxidoreductase (phosphorylating); GAPDH; obsolete duplicate of rxn00781, rxn27871, rxn38113
NAD-dependent glyceraldehyde-3-phosphate dehydrogenase (rxn27871): NAD + Phosphate + Glyceraldehyde3-phosphate <=> NADH + H+ + 1,3-Bisphospho-D-glycerate. EC 1.2.1.12, 1.2.1.59; dG'0 0.5 +/- 0.6 kcal/mol (openTECR); KEGG R01061; MetaCyc GAPDHSYNEC-RXN, GAPOXNPHOSPHN-RXN; BiGG GAPD, GAPD_NAD; Rhea 10300, 10301, 10302, 10303; also called 3-phosphoglyceraldehyde dehydrogenase; D-Glyceraldehyde-3-phosphate:NAD+ oxidoreductase(phosphorylating); D-glyceraldehyde-3-phosphate:NAD+ oxidoreductase (phosphorylating); GAPDH; obsolete duplicate of rxn00781, rxn19762, rxn38113
Glyceraldehyde 3-phosphate dehydrogenase (phosphorylating) (rxn33210): NAD + Phosphate + 2 H+ + Glyceraldehyde3-phosphate <=> NADH + 1,3-diphosphateglycerate. EC 1.2.1.12; not balanced as written (CPDFORMERROR)
Glyceraldehyde 3-phosphate dehydrogenase (phosphorylating) (rxn33274): NAD + Phosphate + 2 H+ + Glyceraldehyde3-phosphate <=> NADH + 1,3-diphosphateglycerate. EC 1.2.1.12; not balanced as written (CPDFORMERROR); obsolete duplicate of rxn33210, rxn33275
Glyceraldehyde 3-phosphate dehydrogenase (phosphorylating) (rxn33275): NAD + Phosphate + 2 H+ + Glyceraldehyde3-phosphate <=> NADH + 1,3-diphosphateglycerate. EC 1.2.1.12; not balanced as written (CPDFORMERROR); obsolete duplicate of rxn33210, rxn33274
Glyceraldehyde 3 Phsophate Dehydrogenase (rxn33842): NAD + Phosphate + Glyceraldehyde3-phosphate <=> NADH + H+ + 1,3 Bisphosphoglycerate. EC 1.2.1.12; not balanced as written (CPDFORMERROR)
Glyceraldehyde 3 Phsophate Dehydrogenase (rxn33843): NAD + Phosphate + Glyceraldehyde3-phosphate <=> NADH + H+ + 1,3 Bisphosphoglycerate. EC 1.2.1.12; not balanced as written (CPDFORMERROR); obsolete duplicate of rxn33842, rxn33844
Glyceraldehyde 3 Phsophate Dehydrogenase (rxn33844): NAD + Phosphate + Glyceraldehyde3-phosphate <=> NADH + H+ + 1,3 Bisphosphoglycerate. EC 1.2.1.12; not balanced as written (CPDFORMERROR); obsolete duplicate of rxn33842, rxn33843
GAPOXNPHOSPHN-RXN.n (rxn38113): NAD + Phosphate + Glyceraldehyde3-phosphate <=> NADH + H+ + 1,3-Bisphospho-D-glycerate. EC 1.2.1.12, 1.2.1.59; dG'0 0.5 +/- 0.6 kcal/mol (openTECR); KEGG R01061; MetaCyc GAPDHSYNEC-RXN, GAPOXNPHOSPHN-RXN; BiGG GAPD, GAPD_NAD; Rhea 10300, 10301, 10302, 10303; also called 3-phosphoglyceraldehyde dehydrogenase; D-Glyceraldehyde-3-phosphate:NAD+ oxidoreductase(phosphorylating); D-glyceraldehyde-3-phosphate:NAD+ oxidoreductase (phosphorylating); GAPDH; obsolete duplicate of rxn00781, rxn19762, rxn27871
D-glyceraldehyde-3-phosphate:NADP+ oxidoreductase (phosphorylating) (rxn00782): NADP + Phosphate + Glyceraldehyde3-phosphate <=> NADPH + H+ + 1,3-Bisphospho-D-glycerate. EC 1.2.1.13, 1.2.1.59; dG'0 0.3 +/- 1.5 kcal/mol (dGPredictor); KEGG R01063; MetaCyc 1.2.1.13-RXN, GAPDHSYNEC-RXN; BiGG GAPD(nadp), GAPD_NADP; Rhea 10296, 10297, 10298, 10299; also called D-Glyceraldehyde-3-phosphate:NADP+ oxidoreductase(phosphorylating); GAPDH; NADP+-dependent glyceraldehyde phosphate dehydrogenase; NADP+-glyceraldehyde phosphate dehydrogenase
dehydrogenase, glyceraldehyde phosphate (nicotinamide adenine dinucleotide phosphate) (phosphorylating) (rxn17199): NADP + Phosphate + Glyceraldehyde3-phosphate <=> NADPH + H+ + 1,3-Bisphospho-D-glycerate. EC 1.2.1.13, 1.2.1.59; dG'0 0.3 +/- 1.5 kcal/mol (dGPredictor); KEGG R01063; MetaCyc 1.2.1.13-RXN, GAPDHSYNEC-RXN; BiGG GAPD(nadp), GAPD_NADP; Rhea 10296, 10297, 10298, 10299; also called D-Glyceraldehyde-3-phosphate:NADP+ oxidoreductase(phosphorylating); D-glyceraldehyde-3-phosphate:NADP+ oxidoreductase (phosphorylating); GAPDH; NADP+-dependent glyceraldehyde phosphate dehydrogenase; obsolete duplicate of rxn00782, rxn37888
Glyceraldehyde-3-phosphate dehydrogenase (NAD(P)) (phosphorylating)-(NADP) (rxn33477): NADP + Phosphate + 2 H+ + Glyceraldehyde3-phosphate <=> NADPH + 1,3-diphosphateglycerate. EC 1.2.1.13, 1.2.1.59; also called Glyceraldehyde-3-phosphate dehydrogenase (NADP+) (phosphorylating); not balanced as written (CPDFORMERROR)
Glyceraldehyde-3-phosphate dehydrogenase (NADP+) (phosphorylating) (rxn33574): NADPH + 1,3-diphosphateglycerate <=> NADP + Phosphate + 2 H+ + Glyceraldehyde3-phosphate. EC 1.2.1.13, 1.2.1.59; also called Glyceraldehyde-3-phosphate dehydrogenase (NAD(P)) (phosphorylating)-(NADP); not balanced as written (CPDFORMERROR); obsolete duplicate of rxn33477
Glyceraldehyde-3-phosphate dehydrogenase (NADP+) (phosphorylating). (rxn33876): NADP + Phosphate + Glyceraldehyde3-phosphate <=> NADPH + H+ + 1,3 Bisphosphoglycerate. EC 1.2.1.13; not balanced as written (CPDFORMERROR)
1.2.1.13-RXN.e (rxn37888): NADP + Phosphate + Glyceraldehyde3-phosphate <=> NADPH + H+ + 1,3-Bisphospho-D-glycerate. EC 1.2.1.13, 1.2.1.59; dG'0 0.3 +/- 1.5 kcal/mol (dGPredictor); KEGG R01063; MetaCyc 1.2.1.13-RXN, GAPDHSYNEC-RXN; BiGG GAPD(nadp), GAPD_NADP; Rhea 10296, 10297, 10298, 10299; also called D-Glyceraldehyde-3-phosphate:NADP+ oxidoreductase(phosphorylating); D-glyceraldehyde-3-phosphate:NADP+ oxidoreductase (phosphorylating); GAPDH; NADP+-dependent glyceraldehyde phosphate dehydrogenase; obsolete duplicate of rxn00782, rxn17199